# 2-(methylaminoethyl)phosphonate oxidase
EC 1.5.3.27
Also called: pbfD (gene name); N-methyl-(2-aminoethyl)phosphonate oxidase

## Reactions in KEGG
- 2-Aminoethylphosphonate + Oxygen + H2O <=> Phosphonoacetaldehyde + Ammonia + Hydrogen peroxide (R13389)
- N-Monomethyl-2-aminoethylphosphonate + Oxygen + H2O <=> Phosphonoacetaldehyde + Methylamine + Hydrogen peroxide (R13384)

## Pathways
- Phosphonate and phosphinate metabolism (map00440)
- Metabolic pathways (map01100)
- Microbial metabolism in diverse environments (map01120)

## Orthologs
- 2-(methylaminoethyl)phosphonate oxidase (pbfD, K27877)
